ECM38 (SGD:S000004290)
GO-CAM causal activity model. Organism: Saccharomyces cerevisiae S288C.

Annotated activities:
- ECM38 has glutathione gamma-glutamate hydrolase [PMID 11672438]
- ECM38 acts in glutathione catabolic process [PMID 11672438]
- ECM38 acts in xenobiotic metabolic process [PMID 16857395]
Other statements:
- ECM38 (located in fungal-type vacuole) [PMID 6143574]